Organism: Escherichia coli K-12
EC: 4.1.1.20
Copies in the complex: 4

Function
Involved in catalytic activity. Meso-2,6-diaminoheptanedioate = L-lysine + CO(2).

Reactions catalysed
meso-diaminopimelate + Hydrogen Ion => L-Lysine + Carbon dioxide

Enzyme or complex: diaminopimelate decarboxylase (Diaminopimelate decarboxylase, lysA, UniProt P00861)